Pathway: glycogen biosynthesis
Organism: Salmonella schwarzengrund (strain CVM19633)

Class: Glycan biosynthesis

Member: Glycogen synthase, gene glgA (SeSA_A3725), UniProt B4TY86, EC 2.4.1.21
  [(1->4)-alpha-D-glucosyl](n) + ADP-alpha-D-glucose = [(1->4)-alpha-D-glucosyl](n+1) + ADP + H(+) [RHEA:18189]
  Evidence for the pathway: by sequence model
Member: Glucose-1-phosphate adenylyltransferase, gene glgC (SeSA_A3726), UniProt B4TY87, EC 2.7.7.27
  alpha-D-glucose 1-phosphate + ATP + H(+) = ADP-alpha-D-glucose + diphosphate [RHEA:12120]
  Regulation: Allosterically activated by fructose-1,6-bisphosphate (F16BP) and inhibited by AMP.
  Function: Involved in the biosynthesis of ADP-glucose, a building block required for the elongation reactions to produce glycogen. Catalyzes the reaction between ATP and alpha-D-glucose 1-phosphate (G1P) to produce pyrophosphate and ADP-Glc.
  Evidence for the pathway: by sequence model
